Pathway figure: Targeting mitochondria for the treatment of Parkinson’s disease (PD)
Paper: Mitochondrial Homeostasis and Signaling in Parkinson’s Disease. Antonella Scorziello, et al. Front Aging Neurosci. 2020;12:100. PMC7186467, F1
Text mining of the figure suggests these Homo sapiens genes: PINK1, SDHB, AKAP1
Text mining of the figure suggests these Mus musculus genes: Pink1, Sdhb, Akap1

Caption: Targeting mitochondria for the treatment of Parkinson’s disease (PD). Distinct experimental approaches can be used to selectively interfere with the mutation-induced deregulation of mitochondrial activities in PD neurons. Thus, deranged mitochondrial cAMP signaling can be restored using protein-protein interaction (PPI)/targeting molecules that support the assembly of A-Kinase Anchor Protein (AKAP) complexes at mitochondria. This would positively impact on cell survival and metabolism of PD neurons. Similarly, peptidomimetics that positively regulate X protein activity at mitochondria have been successfully used to prevent oxidative stress and apoptotic cell death induced by mitochondrial toxins. Similarly, inhibiting p13 or treating with necrosis inhibitors (Nec-1) in toxin-induced or familial forms of PD positively impacts on oxidative metabolism and neuronal survival. Moreover, restoring PINK1-Parkin pathway using selective agonists or preventing ubiquitin-specific protease (USP)-mediated deubiquitination of Parkin substrates with selective USP inhibitors could restore mitophagy in PD neurons, preventing accumulation of damaged mitochondria, oxidative stress, and neuronal apoptosis. Finally, sustaining the activity of respiratory enzymes as succinate dehydrogenase subunit B (SDHB) with chemical drugs represents a promising therapeutic approach to restore oxidative metabolism and mitochondrial permeability transition pore (PTP), preventing apoptotic or necroptotic neuronal loss.
